Category: CIMIP2
Organism: Homo sapiens
Source: UniProt family, family

Members (3):
CIMIP2A, CIMIP2B, CIMIP2C